Transcription factor: COL1A1 (collagen type I alpha 1 chain)
Species: Homo sapiens
Database: OmniPath curated transcription factor targets

Targets, with the resources that list them (1):
- SMAD2 (SMAD family member 2): KEGG
